# TENT5C
Organism: Homo sapiens
Identifier: Q5VWP2
Protein name: Terminal nucleotidyltransferase 5C

Regulation collected from pathway and interaction resources:
PLK4 (Serine/threonine-protein kinase PLK4) acts on TENT5C [HINT, HPRD, PhosphoPoint, SPIKE; PMID 32433990, 16189514]
FOXP3 (Forkhead box protein P3) regulates transcription of TENT5C [HTRIdb; PMID 20554955]
hsa-miR-4668-5p targets the mRNA of TENT5C [miRTarBase; PMID 37035757]
hsa-miR-657 targets the mRNA of TENT5C [miRTarBase; PMID 31915414]
Binding partners, no direction known: AP2B1 [HPRD, SPIKE; PMID 16189514]; DAZAP2 [HPRD, SPIKE; PMID 16189514, 16713569]; TRIP6 [HPRD, SPIKE; PMID 16189514, 16713569]

Intercellular roles and location: intracellular